Curated chemical-gene interactions, Comparative Toxicogenomics Database
Organism: Homo sapiens

The compound results in decreased susceptibility to protein:
- CCL5, CXCL12 (PMID 18158351)

The compound binds to protein:
- PPARG (PMID 20008677)

The compound results in increased activity of protein:
- PPARG (PMID 21543282)

Interactions in context:
- the compound inhibits the reaction [Tetradecanoylphorbol Acetate results in increased phosphorylation of CREB1 protein] (PMID 20032081)
- the compound inhibits the reaction [VEGFA protein results in increased phosphorylation of CREB1 protein] (PMID 20032081)
- the compound inhibits the reaction [CXCL12 protein affects the localization of ICAM3 protein] (PMID 18158351)
- the compound promotes the reaction [DORIP1 protein binds to PPARG protein] (PMID 32407875)
- [the compound binds to and results in increased activity of PPARG protein] promotes the reaction [TNF protein results in decreased susceptibility to FSHB protein] (PMID 21734263)
- the compound promotes the reaction [NCOA2 protein binds to PPARG protein] (PMID 32407875)
- the compound promotes the reaction [NCOA6 protein binds to PPARG protein] (PMID 32407875)
- the compound promotes the reaction [NRIP1 protein binds to PPARG protein] (PMID 32407875)
- butylbenzyl phthalate inhibits the reaction [the compound binds to PPARG protein] (PMID 31016361)
- the compound inhibits the reaction [the compound binds to PPARG protein] (PMID 31016361)
- the compound inhibits the reaction [Melatonin results in increased expression of PPARG protein] (PMID 29734669)
- the compound inhibits the reaction [Pioglitazone results in increased expression of PPARG protein] (PMID 29734669)
- the compound promotes the reaction [PPARGC1A protein binds to PPARG protein] (PMID 32407875)
- the compound results in increased activity of [PPARG protein binds to RXRA protein] (PMID 20008677)
- Pioglitazone inhibits the reaction [the compound binds to PPARG protein] (PMID 31016361)
- tributyltin inhibits the reaction [the compound binds to PPARG protein] (PMID 31016361)
- ZNF366 protein promotes the reaction [the compound results in increased activity of [PPARG protein binds to RXRA protein]] (PMID 20008677)
- the compound inhibits the reaction [Melatonin results in increased expression of PRNP protein] (PMID 29734669)
- the compound inhibits the reaction [Pioglitazone results in increased expression of PRNP protein] (PMID 29734669)
- the compound inhibits the reaction [Tetradecanoylphorbol Acetate results in increased expression of and results in increased activity of PTGS2 protein] (PMID 20032081)
- the compound inhibits the reaction [Tetradecanoylphorbol Acetate results in increased expression of PTGS2 mRNA] (PMID 20032081)
- the compound inhibits the reaction [VEGFA protein results in increased expression of and results in increased activity of PTGS2 protein] (PMID 20032081)
- the compound inhibits the reaction [VEGFA protein results in increased expression of PTGS2 mRNA] (PMID 20032081)

Effects on cell and tissue processes:
- the compound results in increased cell differentiation involved in embryonic placenta development, in Placenta, Trophoblasts, Cells, Cultured (PMID 30810372)

Compound: GW 1929 (MeSH C120099)
